MNXR133666: alcohol dehydrogenase

Reaction: NADH + Methylcrotyl aldehyde = Methylcrotyl alcohol + NAD(+)
Not balanced or not checked.
EC numbers: 1.1.1.1 (alcohol dehydrogenase)

The same reaction in each source database:
- SABIO-RK 8062: NAD+ + Methylcrotyl alcohol = NADH + H+ + Methylcrotyl aldehyde
